papla-GEM: Glycosylphosphatidylinositol (GPI)-anchor biosynthesis
Organism: Papiliotrema laurentii
1 reaction and 1 gene.

- 6-(alpha-D-glucosaminyl)-1-phosphatidyl-1D-myo-inositol + palmitoyl-CoA <-> 6-(alpha-D-glucosaminyl)-O-acyl-1-phosphatidyl-1D-myo-inositol + CoA in the endoplasmic reticulum. acylation of GPI inositol at 2 position, GPI-anchor assembly, step 3 (EC 2.3.-.-), encoded by PAPLA_06142.